asc-omegaC5-CoA + O2 = asc-omegaDeltaC5-CoA + H2O2
Rhea reaction RHEA:66212

Left side:
- asc-omegaC5-CoA [oscr#9-CoA(4−)]: CHEBI:140060; formula C32H50N7O21P3S, charge -4; SMILES C[C@@H]1O[C@@H](OCCCCC(=O)SCCNC(=O)CCNC(=O)[C@H](O)C(C)(C)COP(=O)([O-])OP(=O)([O-])OC[C@H]2O[C@@H](n3cnc4c(N)ncnc43)[C@H](O)[C@@H]2OP(=O)([O-])[O-])[C@H](O)C[C@H]1O
- O2 [dioxygen]: CHEBI:15379; formula O2, charge 0; SMILES O=O
Right side:
- asc-omegaDeltaC5-CoA [asc-ωΔC5-CoA(4−)]: CHEBI:166969; formula C32H48N7O21P3S, charge -4; SMILES C[C@@H]1O[C@@H](OCC/C=C/C(=O)SCCNC(=O)CCNC(=O)[C@H](O)C(C)(C)COP(=O)([O-])OP(=O)([O-])OC[C@H]2O[C@@H](n3cnc4c(N)ncnc43)[C@H](O)[C@@H]2OP(=O)([O-])[O-])[C@H](O)C[C@H]1O
- H2O2 [hydrogen peroxide]: CHEBI:16240; formula H2O2, charge 0; SMILES OO
Reaction SMILES (left to right): C[C@@H]1O[C@@H](OCCCCC(=O)SCCNC(=O)CCNC(=O)[C@H](O)C(C)(C)COP(=O)([O-])OP(=O)([O-])OC[C@H]2O[C@@H](N3C=NC4=C3N=CN=C4N)[C@H](O)[C@@H]2OP(=O)([O-])[O-])[C@H](O)C[C@H]1O.O=O>>C[C@@H]1O[C@@H](OCC/C=C/C(=O)SCCNC(=O)CCNC(=O)[C@H](O)C(C)(C)COP(=O)([O-])OP(=O)([O-])OC[C@H]2O[C@@H](N3C=NC4=C3N=CN=C4N)[C@H](O)[C@@H]2OP(=O)([O-])[O-])[C@H](O)C[C@H]1O.[H]OO[H]
Status: approved, chemically balanced.
Gene Ontology function: GO:0003997 acyl-CoA oxidase activity
Specific form of: a 2,3-saturated acyl-CoA + O2 = a (2E)-enoyl-CoA + H2O2 (RHEA:38959)

Enzymes curated in Swiss-Prot (2 proteins, 1 organisms):
- Caenorhabditis elegans: acox-1.2, Acyl-coenzyme A oxidase acox-1.2 (O62137; experimental; PMID:25775534, PMID:27551084); acox-1.1, Acyl-coenzyme A oxidase acox-1.1 (O62140; experimental; PMID:25775534)

Literature: PMID:25775534
